Fancf (MGI:MGI:3689889)
GO-CAM causal activity model. Organism: Mus musculus.

Annotated activities:
- Fancf acts causally upstream of or within DNA damage response (occurs in fibroblast) [mutant phenotype: PMID 21915857]
- Fancf acts causally upstream of or within protein ubiquitination (occurs in fibroblast) [mutant phenotype: PMID 21915857]
- Fancf acts causally upstream of or within spermatogenesis [mutant phenotype: PMID 21915857]
- Fancf acts causally upstream of or within ovarian follicle development [mutant phenotype: PMID 21915857]
Other statements:
- Fancf (contributes to ubiquitin protein ligase activity (occurs in fibroblast; input Fancd2)) [mutant phenotype: PMID 21915857]
- Fancf (part of Fanconi anaemia nuclear complex (part of fibroblast)) [mutant phenotype: PMID 21915857]